4-carboxylatomethylenebut-2-en-4-olide (Homo sapiens): relations recorded in HumanCyc
The pairs below are inferred automatically from reactions and complexes. Any citations are for those, not for the pair itself.

4-carboxylatomethylenebut-2-en-4-olide is used to produce maleylacetate.